7-carboxyadenylyl-7-carbaguanine + NH4(+) = 7-amido-7-carbaguanine + AMP + 2 H(+)
Rhea reaction RHEA:85179 (part 1 of 3)

Left side:
- 7-carboxyadenylyl-7-carbaguanine [7-carboxyadenylyl-7-carbaguanine(1−)]: CHEBI:234255; formula C17H17N9O9P, charge -1; SMILES Nc1nc2[nH]cc(C(=O)OP(=O)([O-])OC[C@H]3O[C@@H](n4cnc5c(N)ncnc54)[C@H](O)[C@@H]3O)c2c(=O)[nH]1
- NH4(+) [ammonium]: CHEBI:28938; formula H4N, charge 1; SMILES [NH4+]
Right side:
- 7-amido-7-carbaguanine [ADG]: CHEBI:190446; formula C7H7N5O2, charge 0; SMILES NC(=O)c1c[nH]c2nc(N)[nH]c(=O)c12
- AMP [adenosine 5'-monophosphate(2−)]: CHEBI:456215; formula C10H12N5O7P, charge -2; SMILES Nc1ncnc2c1ncn2[C@@H]1O[C@H](COP(=O)([O-])[O-])[C@@H](O)[C@H]1O
- 2 x H(+) [hydron]: CHEBI:15378; formula H, charge 1; SMILES [H+]
Reaction SMILES (left to right): NC1=NC=NC2=C1/N=C\N2[C@@H]1O[C@H](COP(=O)([O-])OC(=O)C2=CNC3=C2C(=O)N/C(N)=N\3)[C@@H](O)[C@H]1O.[H][N+]([H])([H])[H]>>NC(=O)C1=CNC2=C1C(=O)NC(N)=N2.NC1=NC=NC2=C1N=CN2[C@@H]1O[C@H](COP(=O)([O-])[O-])[C@@H](O)[C@H]1O.[H+].[H+]
Status: approved, chemically balanced.
Cross-references: MetaCyc RXN-25372
Comment: RHEA:85179 part of RHEA:27982

Enzymes curated in Swiss-Prot (520 proteins, 513 organisms):
- Bacillus subtilis (strain 168): queC, 7-cyano-7-deazaguanine synthase (O31675; physiological direction left-to-right; experimental; PMID:26228534)
- Acaryochloris marina (strain MBIC 11017): queC, 7-cyano-7-deazaguanine synthase (B0C253; physiological direction left-to-right; by sequence model)
- Acetivibrio thermocellus (strain ATCC 27405 / DSM 1237 / JCM 9322 / NBRC 103400 / NCIMB 10682 / NRRL B-4536 / VPI 7372) (Clostridium thermocellum): queC, 7-cyano-7-deazaguanine synthase (A3DK21; physiological direction left-to-right; by sequence model)
- Acidobacterium capsulatum (strain ATCC 51196 / DSM 11244 / BCRC 80197 / JCM 7670 / NBRC 15755 / NCIMB 13165 / 161): queC, 7-cyano-7-deazaguanine synthase (C1F844; physiological direction left-to-right; by sequence model)
- Acidovorax ebreus (strain TPSY) (Diaphorobacter sp. (strain TPSY)): queC, 7-cyano-7-deazaguanine synthase (B9MBJ3; physiological direction left-to-right; by sequence model)
- Acidovorax sp. (strain JS42): queC, 7-cyano-7-deazaguanine synthase (A1W9G0; physiological direction left-to-right; by sequence model)
- Acinetobacter baylyi (strain ATCC 33305 / BD413 / ADP1): queC, 7-cyano-7-deazaguanine synthase (Q6F9A3; physiological direction left-to-right; by sequence model)
- Actinobacillus pleuropneumoniae serotype 3 (strain JL03): queC, 7-cyano-7-deazaguanine synthase (B0BQ32; physiological direction left-to-right; by sequence model)
- Actinobacillus pleuropneumoniae serotype 5b (strain L20): queC, 7-cyano-7-deazaguanine synthase (A3N1A3; physiological direction left-to-right; by sequence model)
- Actinobacillus pleuropneumoniae serotype 7 (strain AP76): queC, 7-cyano-7-deazaguanine synthase (B3H1X8; physiological direction left-to-right; by sequence model)
- Actinobacillus succinogenes (strain ATCC 55618 / DSM 22257 / CCUG 43843 / 130Z): queC, 7-cyano-7-deazaguanine synthase (A6VQW6; physiological direction left-to-right; by sequence model)
- Aeromonas hydrophila subsp. hydrophila (strain ATCC 7966 / DSM 30187 / BCRC 13018 / CCUG 14551 / JCM 1027 / KCTC 2358 / NCIMB 9240 / NCTC 8049): queC, 7-cyano-7-deazaguanine synthase (A0KJA0; physiological direction left-to-right; by sequence model)
- Aeromonas salmonicida (strain A449): queC, 7-cyano-7-deazaguanine synthase (A4SLT2; physiological direction left-to-right; by sequence model)
- Aeropyrum pernix (strain ATCC 700893 / DSM 11879 / JCM 9820 / NBRC 100138 / K1): queC, 7-cyano-7-deazaguanine synthase (Q9YBY0; physiological direction left-to-right; by sequence model)
- Agrobacterium fabrum (strain C58 / ATCC 33970) (Agrobacterium tumefaciens (strain C58)): queC, 7-cyano-7-deazaguanine synthase (Q8UAM7; physiological direction left-to-right; by sequence model)
- Albidiferax ferrireducens (strain ATCC BAA-621 / DSM 15236 / T118) (Rhodoferax ferrireducens): queC, 7-cyano-7-deazaguanine synthase (Q220R7; physiological direction left-to-right; by sequence model)
- Alcanivorax borkumensis (strain ATCC 700651 / DSM 11573 / NCIMB 13689 / SK2): queC, 7-cyano-7-deazaguanine synthase (Q0VRI8; physiological direction left-to-right; by sequence model)
- Aliarcobacter butzleri (strain RM4018) (Arcobacter butzleri): queC, 7-cyano-7-deazaguanine synthase (A8EWF5; physiological direction left-to-right; by sequence model)
- Aliivibrio fischeri (strain ATCC 700601 / ES114) (Vibrio fischeri): queC, 7-cyano-7-deazaguanine synthase (Q5E4H1; physiological direction left-to-right; by sequence model)
- Aliivibrio fischeri (strain MJ11) (Vibrio fischeri): queC, 7-cyano-7-deazaguanine synthase (B5FF08; physiological direction left-to-right; by sequence model)
- Aliivibrio salmonicida (strain LFI1238) (Vibrio salmonicida (strain LFI1238)): queC, 7-cyano-7-deazaguanine synthase (B6EH68; physiological direction left-to-right; by sequence model)
- Alkalilimnicola ehrlichii (strain ATCC BAA-1101 / DSM 17681 / MLHE-1): queC, 7-cyano-7-deazaguanine synthase (Q0A550; physiological direction left-to-right; by sequence model)
- Alteromonas mediterranea (strain DSM 17117 / CIP 110805 / LMG 28347 / Deep ecotype): queC, 7-cyano-7-deazaguanine synthase (B4RTX3; physiological direction left-to-right; by sequence model)
- Anaeromyxobacter dehalogenans (strain 2CP-C): queC, 7-cyano-7-deazaguanine synthase (Q2IG55; physiological direction left-to-right; by sequence model)
- Anaeromyxobacter sp. (strain Fw109-5): queC, 7-cyano-7-deazaguanine synthase (A7HHA2; physiological direction left-to-right; by sequence model)
- Anoxybacillus flavithermus (strain DSM 21510 / WK1): queC, 7-cyano-7-deazaguanine synthase (B7GLA4; physiological direction left-to-right; by sequence model)
- Aquifex aeolicus (strain VF5): queC, 7-cyano-7-deazaguanine synthase (O67003; physiological direction left-to-right; by sequence model)
- Archaeoglobus fulgidus (strain ATCC 49558 / DSM 4304 / JCM 9628 / NBRC 100126 / VC-16): queC, 7-cyano-7-deazaguanine synthase (O29807; physiological direction left-to-right; by sequence model)
- Aromatoleum aromaticum (strain DSM 19018 / LMG 30748 / EbN1) (Azoarcus sp. (strain EbN1)): queC, 7-cyano-7-deazaguanine synthase (Q5P4Z2; physiological direction left-to-right; by sequence model)
- Azoarcus olearius: queC, 7-cyano-7-deazaguanine synthase (A1K2H5; physiological direction left-to-right; by sequence model)
- Azorhizobium caulinodans (strain ATCC 43989 / DSM 5975 / JCM 20966 / LMG 6465 / NBRC 14845 / NCIMB 13405 / ORS 571): queC, 7-cyano-7-deazaguanine synthase (A8IMX7; physiological direction left-to-right; by sequence model)
- Azotobacter vinelandii (strain DJ / ATCC BAA-1303): queC, 7-cyano-7-deazaguanine synthase (C1DRE9; physiological direction left-to-right; by sequence model)
- Bacillus anthracis: queC, 7-cyano-7-deazaguanine synthase (Q81TC7; physiological direction left-to-right; by sequence model)
- Bacillus anthracis (strain A0248): queC, 7-cyano-7-deazaguanine synthase (C3P4F6; physiological direction left-to-right; by sequence model)
- Bacillus anthracis (strain CDC 684 / NRRL 3495): queC, 7-cyano-7-deazaguanine synthase (C3LAL0; physiological direction left-to-right; by sequence model)
- Bacillus cereus (strain 03BB102): queC, 7-cyano-7-deazaguanine synthase (C1EM49; physiological direction left-to-right; by sequence model)
- Bacillus cereus (strain AH187): queC, 7-cyano-7-deazaguanine synthase (B7HK63; physiological direction left-to-right; by sequence model)
- Bacillus cereus (strain AH820): queC, 7-cyano-7-deazaguanine synthase (B7JFS4; physiological direction left-to-right; by sequence model)
- Bacillus cereus (strain ATCC 10987 / NRS 248): queC, 7-cyano-7-deazaguanine synthase (Q73BG0; physiological direction left-to-right; by sequence model)
- Bacillus cereus (strain ATCC 14579 / DSM 31 / CCUG 7414 / JCM 2152 / NBRC 15305 / NCIMB 9373 / NCTC 2599 / NRRL B-3711): queC, 7-cyano-7-deazaguanine synthase (Q81G69; physiological direction left-to-right; by sequence model)
- Bacillus cereus (strain B4264): queC, 7-cyano-7-deazaguanine synthase (B7HH96; physiological direction left-to-right; by sequence model)
- Bacillus cereus (strain G9842): queC, 7-cyano-7-deazaguanine synthase (B7IN35; physiological direction left-to-right; by sequence model)
- Bacillus cereus (strain Q1): queC, 7-cyano-7-deazaguanine synthase (B9IUT0; physiological direction left-to-right; by sequence model)
- Bacillus cereus (strain ZK / E33L): queC, 7-cyano-7-deazaguanine synthase (Q63E31; physiological direction left-to-right; by sequence model)
- Bacillus cytotoxicus (strain DSM 22905 / CIP 110041 / 391-98 / NVH 391-98): queC, 7-cyano-7-deazaguanine synthase (A7GMN2; physiological direction left-to-right; by sequence model)
- Bacillus licheniformis (strain ATCC 14580 / DSM 13 / JCM 2505 / CCUG 7422 / NBRC 12200 / NCIMB 9375 / NCTC 10341 / NRRL NRS-1264 / Gibson 46): queC, 7-cyano-7-deazaguanine synthase (Q65KI6; physiological direction left-to-right; by sequence model)
- Bacillus mycoides (strain KBAB4) (Bacillus weihenstephanensis): queC, 7-cyano-7-deazaguanine synthase (A9VKR8; physiological direction left-to-right; by sequence model)
- Bacillus pumilus (strain SAFR-032): queC, 7-cyano-7-deazaguanine synthase (A8FCH9; physiological direction left-to-right; by sequence model)
- Bacillus thuringiensis (strain Al Hakam): queC, 7-cyano-7-deazaguanine synthase (A0RBG1; physiological direction left-to-right; by sequence model)
- Bacillus thuringiensis subsp. konkukian (strain 97-27): queC, 7-cyano-7-deazaguanine synthase (Q6HLK6; physiological direction left-to-right; by sequence model)
- Bacillus velezensis (strain DSM 23117 / BGSC 10A6 / LMG 26770 / FZB42) (Bacillus amyloliquefaciens subsp. plantarum): queC, 7-cyano-7-deazaguanine synthase (A7Z3Y6; physiological direction left-to-right; by sequence model)
- Bacteroides fragilis (strain ATCC 25285 / DSM 2151 / CCUG 4856 / JCM 11019 / LMG 10263 / NCTC 9343 / Onslow / VPI 2553 / EN-2): queC, 7-cyano-7-deazaguanine synthase (Q5LFI6; physiological direction left-to-right; by sequence model)
- Bacteroides fragilis (strain YCH46): queC, 7-cyano-7-deazaguanine synthase (Q64WB0; physiological direction left-to-right; by sequence model)
- Bacteroides thetaiotaomicron (strain ATCC 29148 / DSM 2079 / JCM 5827 / CCUG 10774 / NCTC 10582 / VPI-5482 / E50): queC, 7-cyano-7-deazaguanine synthase (Q8A7F8; physiological direction left-to-right; by sequence model)
- Baumannia cicadellinicola subsp. Homalodisca coagulata: queC, 7-cyano-7-deazaguanine synthase (Q1LTK2; physiological direction left-to-right; by sequence model)
- Bdellovibrio bacteriovorus (strain ATCC 15356 / DSM 50701 / NCIMB 9529 / HD100): queC, 7-cyano-7-deazaguanine synthase (Q6MKZ5; physiological direction left-to-right; by sequence model)
- Bordetella avium (strain 197N): queC, 7-cyano-7-deazaguanine synthase (Q2KZT1; physiological direction left-to-right; by sequence model)
- Bordetella bronchiseptica (strain ATCC BAA-588 / NCTC 13252 / RB50) (Alcaligenes bronchisepticus): queC, 7-cyano-7-deazaguanine synthase (Q7WQB2; physiological direction left-to-right; by sequence model)
- Bordetella parapertussis (strain 12822 / ATCC BAA-587 / NCTC 13253): queC, 7-cyano-7-deazaguanine synthase (Q7WCA8; physiological direction left-to-right; by sequence model)
- Bordetella pertussis (strain Tohama I / ATCC BAA-589 / NCTC 13251): queC, 7-cyano-7-deazaguanine synthase (Q7W0D1; physiological direction left-to-right; by sequence model)
- Bradyrhizobium diazoefficiens (strain JCM 10833 / BCRC 13528 / IAM 13628 / NBRC 14792 / USDA 110): queC, 7-cyano-7-deazaguanine synthase (Q89LP8; physiological direction left-to-right; by sequence model)
- Bradyrhizobium sp. (strain BTAi1 / ATCC BAA-1182): queC, 7-cyano-7-deazaguanine synthase (A5EJ03; physiological direction left-to-right; by sequence model)
- Bradyrhizobium sp. (strain ORS 278): queC, 7-cyano-7-deazaguanine synthase (A4YUN8; physiological direction left-to-right; by sequence model)
- Brucella abortus (strain 2308): queC, 7-cyano-7-deazaguanine synthase (Q2YR96; physiological direction left-to-right; by sequence model)
- Brucella abortus (strain S19): queC, 7-cyano-7-deazaguanine synthase (B2S8M9; physiological direction left-to-right; by sequence model)
- Brucella abortus biovar 1 (strain 9-941): queC, 7-cyano-7-deazaguanine synthase (Q57AT2; physiological direction left-to-right; by sequence model)
- Brucella anthropi (strain ATCC 49188 / DSM 6882 / CCUG 24695 / JCM 21032 / LMG 3331 / NBRC 15819 / NCTC 12168 / Alc 37) (Ochrobactrum anthropi): queC, 7-cyano-7-deazaguanine synthase (A6WXM7; physiological direction left-to-right; by sequence model)
- Brucella canis (strain ATCC 23365 / NCTC 10854 / RM-666): queC, 7-cyano-7-deazaguanine synthase (A9M959; physiological direction left-to-right; by sequence model)
- Brucella melitensis biotype 1 (strain ATCC 23456 / CCUG 17765 / NCTC 10094 / 16M): queC, 7-cyano-7-deazaguanine synthase (Q8YJI8; physiological direction left-to-right; by sequence model)
- Brucella melitensis biotype 2 (strain ATCC 23457): queC, 7-cyano-7-deazaguanine synthase (C0RFL5; physiological direction left-to-right; by sequence model)
- Brucella ovis (strain ATCC 25840 / 63/290 / NCTC 10512): queC, 7-cyano-7-deazaguanine synthase (A5VSU2; physiological direction left-to-right; by sequence model)
- Brucella suis (strain ATCC 23445 / NCTC 10510): queC, 7-cyano-7-deazaguanine synthase (B0CIX5; physiological direction left-to-right; by sequence model)
- Brucella suis biovar 1 (strain 1330): queC, 7-cyano-7-deazaguanine synthase (Q8FYB3; physiological direction left-to-right; by sequence model)
- Buchnera aphidicola subsp. Schizaphis graminum (strain Sg): queC, 7-cyano-7-deazaguanine synthase (Q8K986; physiological direction left-to-right; by sequence model)
- Burkholderia ambifaria (strain ATCC BAA-244 / DSM 16087 / CCUG 44356 / LMG 19182 / AMMD) (Burkholderia cepacia (strain AMMD)): queC, 7-cyano-7-deazaguanine synthase (Q0BAU3; physiological direction left-to-right; by sequence model)
- Burkholderia ambifaria (strain MC40-6): queC, 7-cyano-7-deazaguanine synthase (B1YPW9; physiological direction left-to-right; by sequence model)
- Burkholderia cenocepacia (strain ATCC BAA-245 / DSM 16553 / LMG 16656 / NCTC 13227 / J2315 / CF5610) (Burkholderia cepacia (strain J2315)): queC, 7-cyano-7-deazaguanine synthase (B4E7W5; physiological direction left-to-right; by sequence model)
- Burkholderia cenocepacia (strain HI2424): queC, 7-cyano-7-deazaguanine synthase (A0KBJ0; physiological direction left-to-right; by sequence model)
- Burkholderia lata (strain ATCC 17760 / DSM 23089 / LMG 22485 / NCIMB 9086 / R18194 / 383): queC, 7-cyano-7-deazaguanine synthase (Q39BV2; physiological direction left-to-right; by sequence model)
- Burkholderia mallei (strain ATCC 23344): queC, 7-cyano-7-deazaguanine synthase (Q62MS6; physiological direction left-to-right; by sequence model)
- Burkholderia mallei (strain NCTC 10229): queC, 7-cyano-7-deazaguanine synthase (A2S8H7; physiological direction left-to-right; by sequence model)
- Burkholderia mallei (strain NCTC 10247): queC, 7-cyano-7-deazaguanine synthase (A3MNQ3; physiological direction left-to-right; by sequence model)
- Burkholderia mallei (strain SAVP1): queC, 7-cyano-7-deazaguanine synthase (A1V788; physiological direction left-to-right; by sequence model)
- Burkholderia multivorans (strain ATCC 17616 / 249): queC, 7-cyano-7-deazaguanine synthase (A9AC62; physiological direction left-to-right; by sequence model)
- Burkholderia orbicola (strain AU 1054): queC, 7-cyano-7-deazaguanine synthase (Q1BSK1; physiological direction left-to-right; by sequence model)
- Burkholderia orbicola (strain MC0-3): queC, 7-cyano-7-deazaguanine synthase (B1K0I8; physiological direction left-to-right; by sequence model)
- Burkholderia pseudomallei (strain 1106a): queC, 7-cyano-7-deazaguanine synthase (A3NQ33; physiological direction left-to-right; by sequence model)
- Burkholderia pseudomallei (strain 1710b): queC, 7-cyano-7-deazaguanine synthase (Q3JXD3; physiological direction left-to-right; by sequence model)
- Burkholderia pseudomallei (strain 668): queC, 7-cyano-7-deazaguanine synthase (A3N4E3; physiological direction left-to-right; by sequence model)
- Burkholderia pseudomallei (strain K96243): queC, 7-cyano-7-deazaguanine synthase (Q63YL0; physiological direction left-to-right; by sequence model)
- Burkholderia thailandensis (strain ATCC 700388 / DSM 13276 / CCUG 48851 / CIP 106301 / E264): queC, 7-cyano-7-deazaguanine synthase (Q2T2A4; physiological direction left-to-right; by sequence model)
- Burkholderia vietnamiensis (strain G4 / LMG 22486) (Burkholderia cepacia (strain R1808)): queC, 7-cyano-7-deazaguanine synthase (A4JIU1; physiological direction left-to-right; by sequence model)
- Caldicellulosiruptor bescii (strain ATCC BAA-1888 / DSM 6725 / KCTC 15123 / Z-1320) (Anaerocellum thermophilum): queC, 7-cyano-7-deazaguanine synthase (B9MMB0; physiological direction left-to-right; by sequence model)
- Caldicellulosiruptor saccharolyticus (strain ATCC 43494 / DSM 8903 / Tp8T 6331): queC, 7-cyano-7-deazaguanine synthase (A4XFR8; physiological direction left-to-right; by sequence model)
- Campylobacter concisus (strain 13826): queC, 7-cyano-7-deazaguanine synthase (A7ZCA8; physiological direction left-to-right; by sequence model)
- Campylobacter curvus (strain 525.92): queC, 7-cyano-7-deazaguanine synthase (A7GXH1; physiological direction left-to-right; by sequence model)
- Campylobacter fetus subsp. fetus (strain 82-40): queC, 7-cyano-7-deazaguanine synthase (A0RM81; physiological direction left-to-right; by sequence model)
- Campylobacter hominis (strain ATCC BAA-381 / DSM 21671 / CCUG 45161 / LMG 19568 / NCTC 13146 / CH001A): queC, 7-cyano-7-deazaguanine synthase (A7I1D0; physiological direction left-to-right; by sequence model)
- Campylobacter jejuni (strain RM1221): queC, 7-cyano-7-deazaguanine synthase (Q5HXE2; physiological direction left-to-right; by sequence model)
- Campylobacter jejuni subsp. doylei (strain ATCC BAA-1458 / RM4099 / 269.97): queC, 7-cyano-7-deazaguanine synthase (A7H1A8; physiological direction left-to-right; by sequence model)
- Campylobacter jejuni subsp. jejuni serotype O:2 (strain ATCC 700819 / NCTC 11168): queC, 7-cyano-7-deazaguanine synthase (P0C634; physiological direction left-to-right; by sequence model)
- Campylobacter jejuni subsp. jejuni serotype O:23/36 (strain 81-176): queC, 7-cyano-7-deazaguanine synthase (A1VX95; physiological direction left-to-right; by sequence model)
- Campylobacter jejuni subsp. jejuni serotype O:6 (strain 81116 / NCTC 11828): queC, 7-cyano-7-deazaguanine synthase (A8FJH9; physiological direction left-to-right; by sequence model)
- Carboxydothermus hydrogenoformans (strain ATCC BAA-161 / DSM 6008 / Z-2901): queC, 7-cyano-7-deazaguanine synthase (Q3ADI5; physiological direction left-to-right; by sequence model)
- Caulobacter sp. (strain K31): queC, 7-cyano-7-deazaguanine synthase (B0SX50; physiological direction left-to-right; by sequence model)
- Caulobacter vibrioides (strain ATCC 19089 / CIP 103742 / CB 15) (Caulobacter crescentus): queC, 7-cyano-7-deazaguanine synthase (Q9A3P2; physiological direction left-to-right; by sequence model)
- Caulobacter vibrioides (strain NA1000 / CB15N) (Caulobacter crescentus): queC, 7-cyano-7-deazaguanine synthase (B8H3X3; physiological direction left-to-right; by sequence model)
- Cellvibrio japonicus (strain Ueda107) (Pseudomonas fluorescens subsp. cellulosa): queC, 7-cyano-7-deazaguanine synthase (B3PC22; physiological direction left-to-right; by sequence model)
- Chelativorans sp. (strain BNC1): queC, 7-cyano-7-deazaguanine synthase (Q11B05; physiological direction left-to-right; by sequence model)
- Chlorobaculum parvum (strain DSM 263 / NCIMB 8327) (Chlorobium vibrioforme subsp. thiosulfatophilum): queC, 7-cyano-7-deazaguanine synthase (B3QPB3; physiological direction left-to-right; by sequence model)
- Chlorobaculum tepidum (strain ATCC 49652 / DSM 12025 / NBRC 103806 / TLS) (Chlorobium tepidum): queC, 7-cyano-7-deazaguanine synthase (Q8KF00; physiological direction left-to-right; by sequence model)
- Chlorobium chlorochromatii (strain CaD3): queC, 7-cyano-7-deazaguanine synthase (Q3AR02; physiological direction left-to-right; by sequence model)
- Chlorobium limicola (strain DSM 245 / NBRC 103803 / 6330): queC, 7-cyano-7-deazaguanine synthase (B3EGF5; physiological direction left-to-right; by sequence model)
- Chlorobium luteolum (strain DSM 273 / BCRC 81028 / 2530) (Pelodictyon luteolum): queC, 7-cyano-7-deazaguanine synthase (Q3B5F4; physiological direction left-to-right; by sequence model)
- Chlorobium phaeobacteroides (strain BS1): queC, 7-cyano-7-deazaguanine synthase (B3ENV8; physiological direction left-to-right; by sequence model)
- Chlorobium phaeobacteroides (strain DSM 266 / SMG 266 / 2430): queC, 7-cyano-7-deazaguanine synthase (A1BHS4; physiological direction left-to-right; by sequence model)
- Chlorobium phaeovibrioides (strain DSM 265 / 1930) (Prosthecochloris vibrioformis (strain DSM 265)): queC, 7-cyano-7-deazaguanine synthase (A4SDQ0; physiological direction left-to-right; by sequence model)
- Chloroherpeton thalassium (strain ATCC 35110 / GB-78): queC, 7-cyano-7-deazaguanine synthase (B3QS09; physiological direction left-to-right; by sequence model)
- Chromobacterium violaceum (strain ATCC 12472 / DSM 30191 / JCM 1249 / CCUG 213 / NBRC 12614 / NCIMB 9131 / NCTC 9757 / MK): queC, 7-cyano-7-deazaguanine synthase (Q7NSB9; physiological direction left-to-right; by sequence model)
- Chromohalobacter israelensis (strain ATCC BAA-138 / DSM 3043 / CIP 106854 / NCIMB 13768 / 1H11) (Chromohalobacter salexigens): queC, 7-cyano-7-deazaguanine synthase (Q1QVW9; physiological direction left-to-right; by sequence model)
- Citrifermentans bemidjiense (strain ATCC BAA-1014 / DSM 16622 / JCM 12645 / Bem) (Geobacter bemidjiensis): queC, 7-cyano-7-deazaguanine synthase (B5EDQ7; physiological direction left-to-right; by sequence model)
- Citrobacter koseri (strain ATCC BAA-895 / CDC 4225-83 / SGSC4696): queC, 7-cyano-7-deazaguanine synthase (A8AK09; physiological direction left-to-right; by sequence model)
- Clostridium acetobutylicum (strain ATCC 824 / DSM 792 / JCM 1419 / IAM 19013 / LMG 5710 / NBRC 13948 / NRRL B-527 / VKM B-1787 / 2291 / W): queC, 7-cyano-7-deazaguanine synthase (Q97D53; physiological direction left-to-right; by sequence model)
- Clostridium beijerinckii (strain ATCC 51743 / NCIMB 8052) (Clostridium acetobutylicum): queC, 7-cyano-7-deazaguanine synthase (A6LWG7; physiological direction left-to-right; by sequence model)
- Clostridium botulinum (strain 657 / Type Ba4): queC, 7-cyano-7-deazaguanine synthase (C3KVW4; physiological direction left-to-right; by sequence model)
- Clostridium botulinum (strain ATCC 19397 / Type A): queC, 7-cyano-7-deazaguanine synthase (A7FU68; physiological direction left-to-right; by sequence model)
- Clostridium botulinum (strain Hall / ATCC 3502 / NCTC 13319 / Type A): queC, 7-cyano-7-deazaguanine synthase (A5I232; physiological direction left-to-right; by sequence model)
- Clostridium botulinum (strain Kyoto / Type A2): queC, 7-cyano-7-deazaguanine synthase (C1FN27; physiological direction left-to-right; by sequence model)
- Clostridium botulinum (strain Langeland / NCTC 10281 / Type F): queC, 7-cyano-7-deazaguanine synthase (A7GDP2; physiological direction left-to-right; by sequence model)
- Clostridium botulinum (strain Loch Maree / Type A3): queC, 7-cyano-7-deazaguanine synthase (B1L1S2; physiological direction left-to-right; by sequence model)
- Clostridium botulinum (strain Okra / Type B1): queC, 7-cyano-7-deazaguanine synthase (B1IL95; physiological direction left-to-right; by sequence model)
- Clostridium kluyveri (strain ATCC 8527 / DSM 555 / NBRC 12016 / NCIMB 10680 / K1): queC, 7-cyano-7-deazaguanine synthase (A5N597; physiological direction left-to-right; by sequence model)
- Clostridium kluyveri (strain NBRC 12016): queC, 7-cyano-7-deazaguanine synthase (B9DYU5; physiological direction left-to-right; by sequence model)
- Clostridium novyi (strain NT): queC, 7-cyano-7-deazaguanine synthase (A0Q1F7; physiological direction left-to-right; by sequence model)
- Colwellia psychrerythraea (strain 34H / ATCC BAA-681) (Vibrio psychroerythus): queC2, 7-cyano-7-deazaguanine synthase 2 (Q47ZY2; physiological direction left-to-right; by sequence model); queC1, 7-cyano-7-deazaguanine synthase 1 (Q480C9; physiological direction left-to-right; by sequence model)
- Coxiella burnetii (strain Dugway 5J108-111): queC, 7-cyano-7-deazaguanine synthase (A9KDD3; physiological direction left-to-right; by sequence model)
- Coxiella burnetii (strain RSA 331 / Henzerling II): queC, 7-cyano-7-deazaguanine synthase (A9NBS5; physiological direction left-to-right; by sequence model)
- Coxiella burnetii (strain RSA 493 / Nine Mile phase I): queC, 7-cyano-7-deazaguanine synthase (Q83A28; physiological direction left-to-right; by sequence model)
- Cronobacter sakazakii (strain ATCC BAA-894) (Enterobacter sakazakii): queC, 7-cyano-7-deazaguanine synthase (A7MFJ8; physiological direction left-to-right; by sequence model)
- Cupriavidus metallidurans (strain ATCC 43123 / DSM 2839 / NBRC 102507 / CH34) (Ralstonia metallidurans): queC, 7-cyano-7-deazaguanine synthase (Q1LJY1; physiological direction left-to-right; by sequence model)
- Cupriavidus necator (strain ATCC 17699 / DSM 428 / KCTC 22496 / NCIMB 10442 / H16 / Stanier 337) (Ralstonia eutropha): queC, 7-cyano-7-deazaguanine synthase (Q0K7W8; physiological direction left-to-right; by sequence model)
- Cupriavidus pinatubonensis (strain JMP 134 / LMG 1197) (Cupriavidus necator (strain JMP 134)): queC, 7-cyano-7-deazaguanine synthase (Q474K5; physiological direction left-to-right; by sequence model)
- Cupriavidus taiwanensis (strain DSM 17343 / BCRC 17206 / CCUG 44338 / CIP 107171 / LMG 19424 / R1) (Ralstonia taiwanensis (strain LMG 19424)): queC, 7-cyano-7-deazaguanine synthase (B3R5T4; physiological direction left-to-right; by sequence model)
- Cyanothece sp. (strain PCC 7425 / ATCC 29141): queC, 7-cyano-7-deazaguanine synthase (B8HQ99; physiological direction left-to-right; by sequence model)
- Dechloromonas aromatica (strain RCB): queC, 7-cyano-7-deazaguanine synthase (Q478G3; physiological direction left-to-right; by sequence model)
- Desulfatibacillum aliphaticivorans: queC, 7-cyano-7-deazaguanine synthase (B8FMW6; physiological direction left-to-right; by sequence model)
- Desulfitobacterium hafniense (strain DSM 10664 / DCB-2): queC, 7-cyano-7-deazaguanine synthase (B8G1I4; physiological direction left-to-right; by sequence model)
- Desulfitobacterium hafniense (strain Y51): queC2, 7-cyano-7-deazaguanine synthase 2 (Q24VU8; physiological direction left-to-right; by sequence model); queC1, 7-cyano-7-deazaguanine synthase 1 (Q24ZT5; physiological direction left-to-right; by sequence model)
- Desulforamulus reducens (strain ATCC BAA-1160 / DSM 100696 / MI-1) (Desulfotomaculum reducens): queC, 7-cyano-7-deazaguanine synthase (A4J5C7; physiological direction left-to-right; by sequence model)
- Desulforudis audaxviator (strain MP104C): queC, 7-cyano-7-deazaguanine synthase (B1I3W2; physiological direction left-to-right; by sequence model)
- Desulfotalea psychrophila (strain LSv54 / DSM 12343): queC, 7-cyano-7-deazaguanine synthase (Q6ARX9; physiological direction left-to-right; by sequence model)
- Ectopseudomonas mendocina (strain ymp) (Pseudomonas mendocina): queC, 7-cyano-7-deazaguanine synthase (A4XRT0; physiological direction left-to-right; by sequence model)
- Edwardsiella ictaluri (strain 93-146): queC, 7-cyano-7-deazaguanine synthase (C5BCK3; physiological direction left-to-right; by sequence model)
- Enterobacter sp. (strain 638): queC, 7-cyano-7-deazaguanine synthase (A4W7B5; physiological direction left-to-right; by sequence model)
- Erwinia tasmaniensis (strain DSM 17950 / CFBP 7177 / CIP 109463 / NCPPB 4357 / Et1/99): queC, 7-cyano-7-deazaguanine synthase (B2VIU4; physiological direction left-to-right; by sequence model)
- Erythrobacter litoralis (strain HTCC2594): queC, 7-cyano-7-deazaguanine synthase (Q2N612; physiological direction left-to-right; by sequence model)
- Escherichia coli (strain 55989 / EAEC): queC, 7-cyano-7-deazaguanine synthase (B7L681; physiological direction left-to-right; by sequence model)
- Escherichia coli (strain ATCC 8739 / DSM 1576 / NBRC 3972 / NCIMB 8545 / WDCM 00012 / Crooks): queC, 7-cyano-7-deazaguanine synthase (B1J004; physiological direction left-to-right; by sequence model)
- Escherichia coli (strain K12 / DH10B): queC, 7-cyano-7-deazaguanine synthase (B1XFN2; physiological direction left-to-right; by sequence model)
- Escherichia coli (strain K12 / MC4100 / BW2952): queC, 7-cyano-7-deazaguanine synthase (C4ZTK1; physiological direction left-to-right; by sequence model)
- Escherichia coli (strain K12): queC, 7-cyano-7-deazaguanine synthase (P77756; physiological direction left-to-right; by sequence model)
- Escherichia coli (strain SE11): queC, 7-cyano-7-deazaguanine synthase (B6HZQ1; physiological direction left-to-right; by sequence model)
- Escherichia coli (strain SMS-3-5 / SECEC): queC, 7-cyano-7-deazaguanine synthase (B1LJK1; physiological direction left-to-right; by sequence model)
- Escherichia coli (strain UTI89 / UPEC): queC, 7-cyano-7-deazaguanine synthase (Q1RF91; physiological direction left-to-right; by sequence model)
- Escherichia coli O127:H6 (strain E2348/69 / EPEC): queC, 7-cyano-7-deazaguanine synthase (B7UJR7; physiological direction left-to-right; by sequence model)
- Escherichia coli O139:H28 (strain E24377A / ETEC): queC, 7-cyano-7-deazaguanine synthase (A7ZIK2; physiological direction left-to-right; by sequence model)
- Escherichia coli O157:H7: queC, 7-cyano-7-deazaguanine synthase (Q8XE52; physiological direction left-to-right; by sequence model)
- Escherichia coli O157:H7 (strain EC4115 / EHEC): queC, 7-cyano-7-deazaguanine synthase (B5Z3V1; physiological direction left-to-right; by sequence model)
- Escherichia coli O17:K52:H18 (strain UMN026 / ExPEC): queC, 7-cyano-7-deazaguanine synthase (B7N8Z8; physiological direction left-to-right; by sequence model)
